vioprolide A, vioprolide B, vioprolide C, vioprolide D biosynthetic gene cluster from Cystobacter sp. (MIBiG BGC0001822)

Organism: Cystobacter sp. (NCBI taxon 1965334)
Biosynthetic class: NRPS, Type I
Locus: MH108942.1
Annotation: completeness unknown, quality questionable.

Compounds
- vioprolide A: C40H62N8O11S, 862.4259 Da; SMILES C/C=C\1/C(=O)N2CCCCC2C(=O)NC(C(=O)N(C(C(=O)OCC(C(=O)NC(C(=O)NC(C(=O)N3C(CC3C4=NC(CS4)C(=O)N1)C)CC(C)C)C)O)C(C)C)C)C(C)O; bioactivity: cytotoxic at 4.4 nanomolar; database ids pubchem:58351276
- vioprolide B: C40H62N8O11S, 862.4259 Da; SMILES C/C=C/1\C(=O)N2CCCC[C@H]2C(=O)N[C@H](C(=O)N([C@H](C(=O)OC[C@@H](C(=O)N[C@H](C(=O)N[C@@H](C(=O)N3CCC[C@H]3C4=N[C@@H](CS4)C(=O)N1)CC(C)C)C)O)C(C)C)C)[C@@H](C)O; bioactivity: cytotoxic at 187.0 nanomolar; database ids pubchem:10533632
- vioprolide C: C39H60N8O11S, 848.4102 Da; SMILES C/C=C/1\C(=O)N2CCCC2C(=O)NC(C(=O)N(C(C(=O)OCC(C(=O)NC(C(=O)NC(C(=O)N3C(CC3C4=NC(CS4)C(=O)N1)C)CC(C)C)C)O)C(C)C)C)C(C)O; bioactivity: cytotoxic at 73.0 nanomolar; database ids pubchem:153274467
- vioprolide D: C39H60N8O11S, 848.4102 Da; SMILES C/C=C/1\C(=O)N2CCC[C@H]2C(=O)N[C@H](C(=O)N([C@H](C(=O)OC[C@@H](C(=O)N[C@H](C(=O)N[C@@H](C(=O)N3CCC[C@H]3C4=N[C@@H](CS4)C(=O)N1)CC(C)C)C)O)C(C)C)C); bioactivity: cytotoxic at 577.0 nanomolar; database ids pubchem:10533574

Assembly line
Modules named Unk have no recorded position, so they may be out of order or listed twice.
Module Unk01 on vioA (NRPS type1): adenylation selecting alanine [Structure-based inference; Sequence-based prediction]
Module Unk02 on vioA (NRPS type1): adenylation selecting leucine [Structure-based inference; Sequence-based prediction]
Module Unk03 on vioB (NRPS type1): adenylation selecting proline [Structure-based inference; Sequence-based prediction]
Module Unk04 on vioB (NRPS type1): adenylation selecting cysteine [Structure-based inference; Sequence-based prediction]
Module Unk05 on vioC (NRPS type1): adenylation selecting threonine [Structure-based inference; Sequence-based prediction]
Module Unk06 on vioC (NRPS type1): adenylation selecting pipecolic acid [Structure-based inference; Sequence-based prediction]
Module Unk07 on vioC (NRPS type1): adenylation selecting threonine [Structure-based inference; Sequence-based prediction]
Module Unk08 on vioD (NRPS type1): adenylation selecting valine [Structure-based inference; Sequence-based prediction]

Genes, in cluster order
- vioL (AWI62625.1): lysine cyclodeaminase. predicted role: biosynthetic, additional
- vioA (AWI62626.1): nonribosomal peptide synthetase. predicted role: biosynthetic; domain order CAL_domain - PKS_PP - Condensation_LCL - FkbH - PCP - Epimerization - TIGR01720 - Condensation_DCL - AMP-binding - PCP - Condensation_LCL - AMP-binding - PCP - Epimerization - TIGR01720
- vioB (AWI62627.1): nonribosomal peptide synthetase. predicted role: biosynthetic; domain order NRPS-COM_Nterm - Condensation_DCL - AMP-binding - PCP - Heterocyclization - AMP-binding - PP-binding
- vioC (AWI62628.1): nonribosomal peptide synthetase. predicted role: biosynthetic; domain order Condensation_LCL - AMP-binding - PCP - Condensation_DCL - AMP-binding - PCP - Condensation_LCL - AMP-binding - PCP
- vioD (AWI62629.1): nonribosomal peptide synthetase. predicted role: biosynthetic; domain order Condensation_LCL - AMP-binding - nMT - PCP - Thioesterase
- vioE (AWI62630.1): hypothetical protein. predicted role: biosynthetic, additional; domains APH
- vioF (AWI62631.1): hypothetical protein. predicted role: biosynthetic, additional; domains PF00561
- vioG (AWI62632.1): hypothetical protein. predicted role: other
- vioH (AWI62633.1): hypothetical protein
- vioI (AWI62634.1): hypothetical protein
- vioJ (AWI62635.1): hypothetical protein
- vioK (AWI62636.1): MbtH-like domain-containing protein. predicted role: biosynthetic, additional

References: PMID 29694699, doi:10.1002/anie.201911158